Pathway figure: Immune-Mediated Inflammation May Contribute to the Pathogenesis of Cardiovascular Disease in Mucopolysaccharidosis Type I
Paper: Immune-Mediated Inflammation May Contribute to the Pathogenesis of Cardiovascular Disease in Mucopolysaccharidosis Type I. Omar Khalid, et al. PLoS One. 2016;11(3):e0150850. PMC4795702, F2
Text mining of the figure suggests these Homo sapiens genes: TYRP1, RRAGD, SMOC2, BPI, PIGK, TGM2, SERPINB3, CD86, GPNMB, LGMN, CTSK, CD68, CTSS, IGSF6, NAAA, CPVL, CCL4, LIPA, TYROBP, PLTP, CLUL1, APOE, PLA2G7, CSTB, FTH1, CLU, MT2A, TCAP, LRRK2, DMD, SYNM, SYNPO2, SLC22A3, FHL1, MYLK, DES, LIMS2, PTGS1, ACTA2, PCP4, SMTN, TPM2, FLNA, NRGN, MYL9, PALLD, SLMAP, PDZRN4, LMOD1, KCNMB1, MYH11, ACTG2, DSTN, OGN
Text mining of the figure suggests these Mus musculus genes: Tyrp1, Rragd, Smoc2, Bpi, Pigk, Tgm2, Cd86, Gpnmb, Lgmn, Ctsk, Cd68, Ctss, Ctsr, Igsf6, Naaa, Cpvl, Ccl4, Lipa, Tyrobp, Pltp, Apoe, Pla2g7, Cstb, Fth1, Clu, Tcap, Lrrk2, Dmd, Synm, Synpo2, Slc22a3, Fhl1, Mylk, Des, Lims2, Ptgs1, Acta2, Pcp4, Smtn, Tpm2, Flna, Nrgn, Myl9, Palld, Slmap, Pdzrn4, Lmod1, Kcnmb1, Myh11, Actg2, Dstn, Ogn

Caption: Gene networks formed using GeneMania using the top related genes and at most 20 attributes. Interactions observed include co-expression, co-localization, genetic interactions, pathway, and physical interactions. A. Network of the upregulated genes. Notable genes in the upregulated network include lysosomal proteases (CTSB, CTSK, CTSS, LGMN); RRAGD, a GTPase involved in lysosomal energy sensing; immunity-related genes such as CD86 and BPI; and clusterin, a protein associated with atherosclerotic cardiovascular disease. B. Network of the downregulated genes. The notable genes in the downregulated network are primarily smooth muscle cytoskeletal elements (CNN1, DMD, MYH11, SMTH, TAGLN, TCAP, and TPN1).
